SKOR2: innate immunity interactions
Curated in InnateDB. Organism: Homo sapiens.

SMAD4 interacts with SKOR2 (physical association). anti bait coimmunoprecipitation, head and neck squamous cell carcinoma cell line, PMID 19934318